CPD-5170 (cpd24563) in ModelSEED biochemistry

formula C162H268N2O72P2, charge -2, mass 3456.0; SMILES CC(=O)N[C@H]1[C@H](O[C@H]2[C@H](O)[C@@H](NC(C)=O)[C@@H](OP(=O)([O-])OP(=O)([O-])OCCC(C)CC/C=C(/C)CC/C=C(/C)CC/C=C(/C)CC/C=C(/C)CC/C=C(/C)CC/C=C(/C)CC/C=C(/C)CC/C=C(/C)CC/C=C(/C)CC/C=C(/C)CC/C=C(/C)CC/C=C(/C)CC/C=C(\C)CC/C=C(\C)CCC=C(C)C)O[C@@H]2CO)O[C@H](CO)[C@@H](O[C@@H]2O[C@H](CO[C@H]3O[C@H](CO[C@H]4O[C@H](CO)[C@@H](O)[C@H](O)[C@@H]4O[C@H]4O[C@H](CO)[C@@H](O)[C@H](O)[C@@H]4O)[C@@H](O)[C@H](O[C@H]4O[C@H](CO)[C@@H](O)[C@H](O)[C@@H]4O[C@H]4O[C@H](CO)[C@@H](O)[C@H](O)[C@@H]4O)[C@@H]3O)[C@@H](O)[C@H](O[C@H]3O[C@H](CO)[C@@H](O)[C@H](O)[C@@H]3O[C@H]3O[C@H](CO)[C@@H](O)[C@H](O)[C@@H]3O[C@H]3O[C@H](CO)[C@@H](O)[C@H](O[C@H]4O[C@H](CO)[C@@H](O)[C@H](O[C@H]5O[C@H](CO)[C@@H](O)[C@H](O)[C@H]5O)[C@H]4O)[C@@H]3O)[C@@H]2O)[C@@H]1O; InChIKey AALOZWVGCDVETJ-XUKIZSLSSA-L

Synonyms: a (glucosyl)2(mannosyl)9-(N-acetylglucosaminyl)2-diphosphodolichol; an {alpha-D-glucosyl-(1->3)-alpha-D-glucosyl-(1->3)-alpha-D-mannosyl-(1->2)-alpha-D-mannosyl-(1->2)-alpha-D-mannosyl-(1->3)-[alpha-D-mannosyl-(1->2)-alpha-D-mannosyl-(1->3)-[alpha-D-mannosyl-(1->2)-alpha-D-mannosyl-(1,6)]-alpha-D-mannosyl-(1,6)]-beta-D-mannosyl-(1->4)-N-acetyl-beta-D-glucosaminyl-(1->4)-N-acetyl-D-glucosaminyl}diphosphodolichol; {alpha-D-glucosyl-(1->3)-alpha-D-glucosyl-(1->3)-alpha-D-mannosyl-(1->2)-alpha-D-mannosyl-(1->2)-alpha-D-mannosyl-(1->3)-[alpha-D-mannosyl-(1->2)-alpha-D-mannosyl-(1->3)-[alpha-D-mannosyl-(1->2)-alpha-D-mannosyl-(1,6)]-alpha-D-mannosyl-(1,6)]-beta-D-mannosyl-(1->4)-N-acetyl-beta-D-glucosaminyl-(1->4)-N-acetyl-D-glucosaminyl}diphosphodolichol

MetaCyc CPD-5170

Formed in:
- CPD-166 + CPD-5169 <=> H+ + CPD-5170 + DOLICHOLP (rxn24097, EC 2.4.1.265)
Consumed in:
- CPD-166 + CPD-5170 <=> H+ + DOLICHOLP + OLIGOSACCHARIDE-DIPHOSPHODOLICHOL (rxn24099, EC 2.4.1.256)
- CPD-166 + CPD-5170 <=> Oligosaccharide-PP-Dol + DOLICHOLP (rxn30857)
- CPD-166 + CPD-5170 <=> H+ + DOLICHOLP + CPD-18076 (rxn42839, EC 2.4.1.256)